phosphopantothenoylcysteine decarboxylase (EC 4.1.1.36): catalytic mechanism

The Arabidopsis thaliana flavoprotein AtHAL3a catalyses the oxidative decarboxylation of 4'-phosphopantothenoylcysteine to 4'-phosphopantetheine, a step in coenzyme A biosynthesis. It belongs to the family of homo-oligomeric flavin-containing cysteine decarboxylases (HFCD) family.
Reference protein: Phosphopantothenoylcysteine decarboxylase, HAL3A (Q9SWE5) of Arabidopsis thaliana (Mouse-ear cress)
Reaction: N-[(R)-4-phosphonatopantothenoyl]-L-cysteinate(3-) (CHEBI:59458) + hydron (CHEBI:15378) => carbon dioxide (CHEBI:16526) + D-pantetheine 4'-phosphate(2-) (CHEBI:61723)

Catalytic residues:
- Cys175 (Ser175 in PDB 1mvn chain A, CATH 3.40.50.1950): proton donor
- His90 (His90 in PDB 1mvn chain A, CATH 3.40.50.1950): electrostatic stabiliser, proton acceptor

Mechanism proposal 1 (rating 3 of 3): The mechanism involves 2 reaction steps:oxidative decarboxylation to form a thioaldehyde intermediate and the reduction of the intermediate. First, a thiolate ion is stabilised by His90, which acts as a base to deprotonate the thio-group of the substrate cysteine. Electrons are transferred by an SET mechanism from the thiolate to FMN together with the deprotonation of the beta-carbon of the substrate cysteine by His90. This results in a thioaldehyde intermediate which decarboxylates spontaneously, forming a cis ene-thiolate. The ene-thiolate is then reduced by direct hydride transfer from FMNH2 to the beta-carbon atom and the concomitant protonation of the alpha-carbon by Cys175.
Step 1. The thiolate performs a nucleophilic attack onto the FMN cofactor. His90 acts to stabilize the thiolate.
Step 2. His90 acts as a base deprotonating the beta carbon of the reactant. This leads to the formation of a thioaldehyde.
Step 3. The thioaldehyde is then spontaneously decarboxylated forming a cis-ene-thiolate.
Step 4. Hydride transfer from FMNH2 to the beta-carbon and the concomitant protonation of the alpha-carbon by Cys175 leads to the formation of the final product.
Chemical components: bimolecular nucleophilic addition, native state of cofactor regenerated, bimolecular elimination, overall product formed, hydride transfer, bimolecular electrophilic addition, cofactor used, decarboxylation, overall reactant used, proton transfer
References: Arabidopsis thaliana Flavoprotein AtHAL3a Catalyzes the Decarboxylation of 4'-Phosphopantothenoylcysteine to 4'-Phosphopantetheine, a Key Step in Coenzyme A Biosynthesis (PMID:11279129); Crystal Structure of the Plant PPC Decarboxylase AtHAL3a Complexed with an Ene-thiol Reaction Intermediate (PMID:12614618); The X-ray structure of Synechococcus ribulose-bisphosphate carboxylase/oxygenase-activated quaternary complex at 2.2-A resolution (PMID:8245022); Structure of an effector-induced inactivated state of ribulose 1,5-bisphosphate carboxylase/oxygenase: the binary complex between enzyme and xylulose 1,5-bisphosphate (PMID:7922027); Large Structures at High Resolution: The 1.6 Å Crystal Structure of Spinach Ribulose-1,5- Bisphosphate Carboxylase/Oxygenase Complexed with 2-Carboxyarabinitol Bisphosphate (PMID:8648644); Mechanistic studies on phosphopantothenoylcysteine decarboxylase: trapping of an enethiolate intermediate with a mechanism-based inactivating agent. (PMID:15581364)
